Organism: Mus musculus
Source: CORUM
Cell line: brain
Purification: coimmunoprecipitation
Reference: PMID 15347688

Subunits (2):
- Pcdha7 (protocadherin alpha 7): Protocadherin alpha-7
- Pcdhgb2 (protocadherin gamma subfamily B, 2): Protein Pcdhgb2 

Complex: Pcdha7-Pcdhgb2 complex
The interactions between CNR/Pcdhalpha and Pcdhgamma regulate their surface expression and contribute to the combinatorial diversity of cell recognition proteins in the brain.
Functions: intracellular protein transport; protein targeting; protein transport; protein localization; cell adhesion
